COL11A1 (Homo sapiens): relations recorded in Comparative Toxicogenomics Database
Pathway Commons computed the links between genes from records about chemicals. Many just mean that two genes share a chemical or a treatment in the cited papers.

COL11A1 has its expression controlled by NOG [PMID 27188386].
COL11A1 is affected by 17beta-estradiol [PMID 20226447, 22574217]; 4,4'-sulfonyldiphenol [PMID 25912373, 30951980]; 5-aza-2'-deoxycytidine [PMID 23300844]; Aflatoxin B2 alpha [PMID 30157460]; CGP 52608 [PMID 28238834]; Copper [PMID 20971185]; Dasatinib [PMID 20579391]; N-methyl-4-phenylpyridinium [PMID 24810058]; T-2 toxin [PMID 31863870]; acrylamide [PMID 32763439]; aflatoxin B1 [PMID 27153756, 30157460]; all-trans-retinoic acid [PMID 18703560, 21934132]; aluminium oxide [PMID 19464052]; amiodarone [PMID 19774075]; aristolochic acid A [PMID 33212167]; arsenite(3-) [PMID 23974009]; benzo[a]pyrene [PMID 20713471, 27901495, 35870112]; bisphenol A [PMID 25912373, 29165653, 30951980, 32370801]; butanal [PMID 26079696]; calcitriol [PMID 26485663]; cisplatin [PMID 23300844]; cyclosporin A [PMID 33631201]; dorsomorphin [PMID 27188386]; entinostat [PMID 26272509, 27188386]; ibuprofen [PMID 17070997].
COL11A1 is affected by mercury dibromide [PMID 26272509, 27188386]; methylmercury chloride [PMID 28001369]; panobinostat [PMID 27188386]; phenylmercury acetate [PMID 26272509, 27188386]; phenytoin [PMID 14741686]; progesterone [PMID 18070364, 19690047, 20226447]; silicon dioxide [PMID 22300531, 36309172]; silver molecular entity [PMID 29703973]; sodium dodecyl sulfate [PMID 31734321]; tamoxifen [PMID 14699072]; temozolomide [PMID 31758290]; trichostatin A [PMID 24935251, 27188386]; triclosan [PMID 30510588]; valproic acid [PMID 21427059, 23179753, 24383497, 24935251, 25979313, 26272509 and 2 more]; vorinostat [PMID 27188386].
COL11A1 is in a complex with RORA.